Source: MiMeDB, the Microbial Metabolites Database

## Reactions (main precursor => main product)
CDP-DG(14:0/24:0) => Cytidine monophosphate; enzyme: Cardiolipin synthase (CMP-forming); found in 1 microbe, among them Saccharomyces cerevisiae; source PathBank
CDP-DG(14:0/24:1(11Z)) => Cytidine monophosphate; enzyme: Cardiolipin synthase (CMP-forming); found in 1 microbe, among them Saccharomyces cerevisiae; source PathBank
CDP-DG(14:0/24:1(9Z)) => Cytidine monophosphate; enzyme: Cardiolipin synthase (CMP-forming); found in 1 microbe, among them Saccharomyces cerevisiae; source PathBank
CDP-DG(14:0/26:0) => Cytidine monophosphate; enzyme: Cardiolipin synthase (CMP-forming); found in 1 microbe, among them Saccharomyces cerevisiae; source PathBank
CDP-DG(14:0/26:1(11Z)) => Cytidine monophosphate; enzyme: Cardiolipin synthase (CMP-forming); found in 1 microbe, among them Saccharomyces cerevisiae; source PathBank
CDP-DG(14:0/26:1(9Z)) => Cytidine monophosphate; enzyme: Cardiolipin synthase (CMP-forming); found in 1 microbe, among them Saccharomyces cerevisiae; source PathBank
CDP-DG(14:0/28:0) => Cytidine monophosphate; enzyme: Cardiolipin synthase (CMP-forming); found in 1 microbe, among them Saccharomyces cerevisiae; source PathBank
CDP-DG(14:0/28:1(11Z)) => Cytidine monophosphate; enzyme: Cardiolipin synthase (CMP-forming); found in 1 microbe, among them Saccharomyces cerevisiae; source PathBank
CDP-DG(14:0/28:1(9Z)) => Cytidine monophosphate; enzyme: Cardiolipin synthase (CMP-forming); found in 1 microbe, among them Saccharomyces cerevisiae; source PathBank
CDP-DG(14:0/30:0) => Cytidine monophosphate; enzyme: Cardiolipin synthase (CMP-forming); found in 1 microbe; source PathBank
CDP-DG(14:1(11Z)/24:0) => Cytidine monophosphate; enzyme: Cardiolipin synthase (CMP-forming); found in 1 microbe; source PathBank
CDP-DG(14:1(11Z)/24:1(11Z)) => Cytidine monophosphate; enzyme: Cardiolipin synthase (CMP-forming); found in 1 microbe, among them Saccharomyces cerevisiae; source PathBank
CDP-DG(14:1(11Z)/24:1(9Z)) => Cytidine monophosphate; enzyme: Cardiolipin synthase (CMP-forming); found in 1 microbe, among them Saccharomyces cerevisiae; source PathBank
CDP-DG(14:1(11Z)/26:0) => Cytidine monophosphate; enzyme: Cardiolipin synthase (CMP-forming); found in 1 microbe, among them Saccharomyces cerevisiae; source PathBank
CDP-DG(14:1(11Z)/26:1(11Z)) => Cytidine monophosphate; enzyme: Cardiolipin synthase (CMP-forming); found in 1 microbe, among them Saccharomyces cerevisiae; source PathBank
CDP-DG(14:1(11Z)/26:1(9Z)) => Cytidine monophosphate; enzyme: Cardiolipin synthase (CMP-forming); found in 1 microbe, among them Saccharomyces cerevisiae; source PathBank
CDP-DG(14:1(11Z)/28:0) => Cytidine monophosphate; enzyme: Cardiolipin synthase (CMP-forming); found in 1 microbe, among them Saccharomyces cerevisiae; source PathBank
CDP-DG(14:1(11Z)/28:1(11Z)) => Cytidine monophosphate; enzyme: Cardiolipin synthase (CMP-forming); found in 1 microbe, among them Saccharomyces cerevisiae; source PathBank
CDP-DG(14:1(11Z)/28:1(9Z)) => Cytidine monophosphate; enzyme: Cardiolipin synthase (CMP-forming); found in 1 microbe, among them Saccharomyces cerevisiae; source PathBank
CDP-DG(14:1(11Z)/30:0) => Cytidine monophosphate; enzyme: Cardiolipin synthase (CMP-forming); found in 1 microbe, among them Saccharomyces cerevisiae; source PathBank
CDP-DG(14:1(9Z)/24:0) => Cytidine monophosphate; enzyme: Cardiolipin synthase (CMP-forming); found in 1 microbe; source PathBank
CDP-DG(14:1(9Z)/24:1(11Z)) => Cytidine monophosphate; enzyme: Cardiolipin synthase (CMP-forming); found in 1 microbe, among them Saccharomyces cerevisiae; source PathBank
CDP-DG(14:1(9Z)/24:1(9Z)) => Cytidine monophosphate; enzyme: Cardiolipin synthase (CMP-forming); found in 1 microbe, among them Saccharomyces cerevisiae; source PathBank
CDP-DG(14:1(9Z)/26:0) => Cytidine monophosphate; enzyme: Cardiolipin synthase (CMP-forming); found in 1 microbe, among them Saccharomyces cerevisiae; source PathBank
CDP-DG(14:1(9Z)/26:1(11Z)) => Cytidine monophosphate; enzyme: Cardiolipin synthase (CMP-forming); found in 1 microbe, among them Saccharomyces cerevisiae; source PathBank
CDP-DG(14:1(9Z)/26:1(9Z)) => Cytidine monophosphate; enzyme: Cardiolipin synthase (CMP-forming); found in 1 microbe, among them Saccharomyces cerevisiae; source PathBank
CDP-DG(14:1(9Z)/28:0) => Cytidine monophosphate; enzyme: Cardiolipin synthase (CMP-forming); found in 1 microbe; source PathBank
CDP-DG(14:1(9Z)/28:1(11Z)) => Cytidine monophosphate; enzyme: Cardiolipin synthase (CMP-forming); found in 1 microbe, among them Saccharomyces cerevisiae; source PathBank
CDP-DG(14:1(9Z)/28:1(9Z)) => Cytidine monophosphate; enzyme: Cardiolipin synthase (CMP-forming); found in 1 microbe; source PathBank
CDP-DG(14:1(9Z)/30:0) => Cytidine monophosphate; enzyme: Cardiolipin synthase (CMP-forming); found in 1 microbe, among them Saccharomyces cerevisiae; source PathBank
CDP-DG(15:0/23:1(11Z)) => Cytidine monophosphate; enzyme: Cardiolipin synthase (CMP-forming); found in 1 microbe, among them Saccharomyces cerevisiae; source PathBank
CDP-DG(15:0/23:1(9Z)) => Cytidine monophosphate; enzyme: Cardiolipin synthase (CMP-forming); found in 1 microbe, among them Saccharomyces cerevisiae; source PathBank
CDP-DG(15:0/25:0) => Cytidine monophosphate; enzyme: Cardiolipin synthase (CMP-forming); found in 1 microbe, among them Saccharomyces cerevisiae; source PathBank
CDP-DG(15:0/25:1(11Z)) => Cytidine monophosphate; enzyme: Cardiolipin synthase (CMP-forming); found in 1 microbe, among them Saccharomyces cerevisiae; source PathBank
CDP-DG(15:0/25:1(9Z)) => Cytidine monophosphate; enzyme: Cardiolipin synthase (CMP-forming); found in 1 microbe, among them Saccharomyces cerevisiae; source PathBank
CDP-DG(15:0/27:0) => Cytidine monophosphate; enzyme: Cardiolipin synthase (CMP-forming); found in 1 microbe, among them Saccharomyces cerevisiae; source PathBank
CDP-DG(15:0/27:1(11Z)) => Cytidine monophosphate; enzyme: Cardiolipin synthase (CMP-forming); found in 1 microbe, among them Saccharomyces cerevisiae; source PathBank
CDP-DG(15:0/27:1(9Z)) => Cytidine monophosphate; enzyme: Cardiolipin synthase (CMP-forming); found in 1 microbe, among them Saccharomyces cerevisiae; source PathBank
CDP-DG(15:0/29:0) => Cytidine monophosphate; enzyme: Cardiolipin synthase (CMP-forming); found in 1 microbe, among them Saccharomyces cerevisiae; source PathBank
CDP-DG(15:1(11Z)/23:1(11Z)) => Cytidine monophosphate; enzyme: Cardiolipin synthase (CMP-forming); found in 1 microbe, among them Saccharomyces cerevisiae; source PathBank
CDP-DG(15:1(11Z)/23:1(9Z)) => Cytidine monophosphate; enzyme: Cardiolipin synthase (CMP-forming); found in 1 microbe, among them Saccharomyces cerevisiae; source PathBank
CDP-DG(15:1(11Z)/25:0) => Cytidine monophosphate; enzyme: Cardiolipin synthase (CMP-forming); found in 1 microbe, among them Saccharomyces cerevisiae; source PathBank
CDP-DG(15:1(11Z)/25:1(11Z)) => Cytidine monophosphate; enzyme: Cardiolipin synthase (CMP-forming); found in 1 microbe, among them Saccharomyces cerevisiae; source PathBank
CDP-DG(15:1(11Z)/25:1(9Z)) => Cytidine monophosphate; enzyme: Cardiolipin synthase (CMP-forming); found in 1 microbe, among them Saccharomyces cerevisiae; source PathBank
CDP-DG(15:1(11Z)/27:0) => Cytidine monophosphate; enzyme: Cardiolipin synthase (CMP-forming); found in 1 microbe, among them Saccharomyces cerevisiae; source PathBank
CDP-DG(15:1(11Z)/27:1(11Z)) => Cytidine monophosphate; enzyme: Cardiolipin synthase (CMP-forming); found in 1 microbe, among them Saccharomyces cerevisiae; source PathBank
CDP-DG(15:1(11Z)/27:1(9Z)) => Cytidine monophosphate; enzyme: Cardiolipin synthase (CMP-forming); found in 1 microbe, among them Saccharomyces cerevisiae; source PathBank
CDP-DG(15:1(11Z)/29:0) => Cytidine monophosphate; enzyme: Cardiolipin synthase (CMP-forming); found in 1 microbe, among them Saccharomyces cerevisiae; source PathBank
CDP-DG(15:1(9Z)/23:1(11Z)) => Cytidine monophosphate; enzyme: Cardiolipin synthase (CMP-forming); found in 1 microbe, among them Saccharomyces cerevisiae; source PathBank
CDP-DG(15:1(9Z)/23:1(9Z)) => Cytidine monophosphate; enzyme: Cardiolipin synthase (CMP-forming); found in 1 microbe; source PathBank
CDP-DG(15:1(9Z)/25:0) => Cytidine monophosphate; enzyme: Cardiolipin synthase (CMP-forming); found in 1 microbe, among them Saccharomyces cerevisiae; source PathBank
CDP-DG(15:1(9Z)/25:1(11Z)) => Cytidine monophosphate; enzyme: Cardiolipin synthase (CMP-forming); found in 1 microbe, among them Saccharomyces cerevisiae; source PathBank
CDP-DG(15:1(9Z)/25:1(9Z)) => Cytidine monophosphate; enzyme: Cardiolipin synthase (CMP-forming); found in 1 microbe; source PathBank
CDP-DG(15:1(9Z)/27:0) => Cytidine monophosphate; enzyme: Cardiolipin synthase (CMP-forming); found in 1 microbe, among them Saccharomyces cerevisiae; source PathBank
CDP-DG(15:1(9Z)/27:1(11Z)) => Cytidine monophosphate; enzyme: Cardiolipin synthase (CMP-forming); found in 1 microbe, among them Saccharomyces cerevisiae; source PathBank
CDP-DG(15:1(9Z)/27:1(9Z)) => Cytidine monophosphate; enzyme: Cardiolipin synthase (CMP-forming); found in 1 microbe, among them Saccharomyces cerevisiae; source PathBank
CDP-DG(15:1(9Z)/29:0) => Cytidine monophosphate; enzyme: Cardiolipin synthase (CMP-forming); found in 1 microbe, among them Saccharomyces cerevisiae; source PathBank
CDP-DG(16:0/20:0) => Cytidine monophosphate; enzyme: Cardiolipin synthase (CMP-forming); found in 1 microbe; source PathBank
CDP-DG(16:0/22:0) => Cytidine monophosphate; enzyme: Cardiolipin synthase (CMP-forming); found in 1 microbe, among them Saccharomyces cerevisiae; source PathBank
CDP-DG(16:0/22:1(11Z)) => Cytidine monophosphate; enzyme: Cardiolipin synthase (CMP-forming); found in 1 microbe; source PathBank
CDP-DG(16:0/22:1(9Z)) => Cytidine monophosphate; enzyme: Cardiolipin synthase (CMP-forming); found in 1 microbe, among them Saccharomyces cerevisiae; source PathBank
CDP-DG(16:0/24:0) => Cytidine monophosphate; enzyme: Cardiolipin synthase (CMP-forming); found in 1 microbe, among them Saccharomyces cerevisiae; source PathBank
CDP-DG(16:0/24:1(11Z)) => Cytidine monophosphate; enzyme: Cardiolipin synthase (CMP-forming); found in 1 microbe, among them Saccharomyces cerevisiae; source PathBank
CDP-DG(16:0/24:1(9Z)) => Cytidine monophosphate; enzyme: Cardiolipin synthase (CMP-forming); found in 1 microbe, among them Saccharomyces cerevisiae; source PathBank
CDP-DG(16:0/26:0) => Cytidine monophosphate; enzyme: Cardiolipin synthase (CMP-forming); found in 1 microbe, among them Saccharomyces cerevisiae; source PathBank
CDP-DG(16:0/26:1(11Z)) => Cytidine monophosphate; enzyme: Cardiolipin synthase (CMP-forming); found in 1 microbe, among them Saccharomyces cerevisiae; source PathBank
CDP-DG(16:0/26:1(9Z)) => Cytidine monophosphate; enzyme: Cardiolipin synthase (CMP-forming); found in 1 microbe, among them Saccharomyces cerevisiae; source PathBank
CDP-DG(16:0/28:0) => Cytidine monophosphate; enzyme: Cardiolipin synthase (CMP-forming); found in 1 microbe, among them Saccharomyces cerevisiae; source PathBank
CDP-DG(16:0/28:1(11Z)) => Cytidine monophosphate; enzyme: Cardiolipin synthase (CMP-forming); found in 1 microbe; source PathBank
CDP-DG(16:0/28:1(9Z)) => Cytidine monophosphate; enzyme: Cardiolipin synthase (CMP-forming); found in 1 microbe, among them Saccharomyces cerevisiae; source PathBank
CDP-DG(16:0/30:0) => Cytidine monophosphate; enzyme: Cardiolipin synthase (CMP-forming); found in 1 microbe, among them Saccharomyces cerevisiae; source PathBank
CDP-DG(16:1(11Z)/22:0) => Cytidine monophosphate; enzyme: Cardiolipin synthase (CMP-forming); found in 1 microbe; source PathBank
CDP-DG(16:1(11Z)/22:1(11Z)) => Cytidine monophosphate; enzyme: Cardiolipin synthase (CMP-forming); found in 1 microbe, among them Saccharomyces cerevisiae; source PathBank
CDP-DG(16:1(11Z)/22:1(9Z)) => Cytidine monophosphate; enzyme: Cardiolipin synthase (CMP-forming); found in 1 microbe, among them Saccharomyces cerevisiae; source PathBank
CDP-DG(16:1(11Z)/24:0) => Cytidine monophosphate; enzyme: Cardiolipin synthase (CMP-forming); found in 1 microbe, among them Saccharomyces cerevisiae; source PathBank
CDP-DG(16:1(11Z)/24:1(11Z)) => Cytidine monophosphate; enzyme: Cardiolipin synthase (CMP-forming); found in 1 microbe, among them Saccharomyces cerevisiae; source PathBank
CDP-DG(16:1(11Z)/24:1(9Z)) => Cytidine monophosphate; enzyme: Cardiolipin synthase (CMP-forming); found in 1 microbe, among them Saccharomyces cerevisiae; source PathBank
CDP-DG(16:1(11Z)/26:0) => Cytidine monophosphate; enzyme: Cardiolipin synthase (CMP-forming); found in 1 microbe; source PathBank
CDP-DG(16:1(11Z)/26:1(11Z)) => Cytidine monophosphate; enzyme: Cardiolipin synthase (CMP-forming); found in 1 microbe, among them Saccharomyces cerevisiae; source PathBank
CDP-DG(16:1(11Z)/26:1(9Z)) => Cytidine monophosphate; enzyme: Cardiolipin synthase (CMP-forming); found in 1 microbe, among them Saccharomyces cerevisiae; source PathBank

Reaction type: Synthesis